Possible Homo sapiens genes, matched automatically to the figure's text: TEC, TRPV4

Caption: (a) Schematic representation of the differences between normal endothelial cells (ECs) and tumour-derived endothelial cells (TECs) in terms of Ca2+-related intracellular signalling pathways. Arachidonic acid (AA), nitric oxide (NO) and hydrogen sulfide (H2S)-promoted Ca2+i signals are significantly upregulated in TEC compared with EC. These differences are at least in part due to TRPV4 overexpression and consequent TEC migration. (b) Scheme of the signal transduction pathway involved in proangiogenic Ca2+ signals in TEC: (1) AA-mediated actin-remodelling promotes TRPV4 vesicles to traffic and insert in the plasma membrane; as a consequence, more functional channels allow Ca2+ entry required for TEC migration. (2) Activation of endothelial NO synthase (eNOS) mediated by AA-mediated protein kinase A (PKA) promotes NO release and consequent Ca2+ entry via unknown channels. (3) VEGF promotes promigratory Ca2+ signals mediated by H2S via cystathionine γ-lyase (CSE).
Paper: Functional properties of ion channels and transporters in tumour vascularization. Alessandra Fiorio Pla, et al. Philos Trans R Soc Lond B Biol Sci. 2014 Mar 19;369(1638):20130103. PMC3917357, Figure 1
Pathway figure: Functional properties of ion channels and transporters in tumour vascularization.
